MNXR159238: 2-lysophosphatidylcholine O-acyl transferase (22:6(4Z,7Z,10Z,13Z,16Z,19Z)/14:0)

Reaction: 1-22:6(4Z,7Z,10Z,13Z,16Z,19Z)-2-lysophosphatidylcholine + tetradecanoyl-CoA = Phosphatidylcholine(22:6(4Z,7Z,10Z,13Z,16Z,19Z)/14:0) + CoA
Not balanced or not checked.

The same reaction in each source database:
- BiGG LPCAT_DHA_MYRS_sn2_c (2-lysophosphatidylcholine O-acyl transferase (22:6(4Z,7Z,10Z,13Z,16Z,19Z)/14:0)): Coenzyme A + Phosphatidylcholine(22:6(4Z,7Z,10Z,13Z,16Z,19Z)/14:0) = Tetradecanoyl-CoA (n-C14:0CoA) + 1-22:6(4Z,7Z,10Z,13Z,16Z,19Z)-2-lysophosphatidylcholine
